RASGRP1 (RAS guanyl releasing protein 1 (calcium and DAG-regulated))
Signalling relations curated in SPIKE. Organism: Homo sapiens.

Member of: GEFs (family)
Interacts with: VHL (Y2H) [PMID 17145710, 17353931]; SKAP1 [PMID 17658605]; PPP2CB (IP) [PMID 17353931]; PPM1B (Y2H) [PMID 17145710, 17353931]